L-methionine biosynthesis via de novo pathway in Cardiobacterium hominis (strain ATCC 15826 / DSM 8339 / NCTC 10426 / 6573)

Class: Amino-acid biosynthesis

Sub-pathway: O-succinyl-L-homoserine from L-homoserine
Step 1 of 1: Homoserine O-succinyltransferase, gene metAS, UniProt C8NA81, EC 2.3.1.46
  L-homoserine + succinyl-CoA = O-succinyl-L-homoserine + CoA [RHEA:22008] PMID:28581482
  Location: Cytoplasm
  Function: Transfers a succinyl group from succinyl-CoA to L-homoserine, forming succinyl-L-homoserine.
  Evidence for the pathway: by sequence model
